Sptlc1 (MGI:MGI:1099431)
Organism: Mus musculus
Type: Gene Ontology causal activity model

Annotated activities:
- Sptlc1 acts causally upstream of or within sphinganine biosynthetic process [mutant phenotype: PMID 19416652]
- Sptlc1 acts causally upstream of or within sphingosine biosynthetic process [mutant phenotype: PMID 16216550]
- Sptlc1 acts causally upstream of or within ceramide biosynthetic process [mutant phenotype: PMID 16216550]
- Sptlc1 acts causally upstream of or within positive regulation of lipophagy [sequence orthology: GO_REF:0000008]
- Sptlc1 acts causally upstream of or within sphingomyelin biosynthetic process [mutant phenotype: PMID 16216550]
- Sptlc1 acts causally upstream of or within sphingolipid biosynthetic process (occurs in liver) [sequence orthology: GO_REF:0000008]
- Sptlc1 has not serine C-palmitoyltransferase activity [direct assay: PMID 9363775]
- Sptlc1 has protein binding; input Abca1 [physical interaction: PMID 18484747]
Other statements:
- Sptlc1 (contributes to serine C-palmitoyltransferase activity (occurs in liver)) [sequence orthology: GO_REF:0000008]
- Sptlc1 (contributes to serine C-palmitoyltransferase activity) [sequence orthology: PMID 25691431]
- Sptlc1 (part of serine palmitoyltransferase complex) [sequence alignment: PMID 9405408]
- Sptlc1 (part of serine palmitoyltransferase complex) [sequence orthology: PMID 25691431]